Pathway: alpha-ribazole biosynthesis
Organism: Leptospira borgpetersenii serovar Hardjo-bovis (strain JB197)

Class: Nucleoside biosynthesis

Sub-pathway: alpha-ribazole from 5,6-dimethylbenzimidazole
Step 1 of 2: Nicotinate-nucleotide--dimethylbenzimidazole phosphoribosyltransferase, gene cobT (LBJ_2826), UniProt Q04PD9, EC 2.4.2.21
  5,6-dimethylbenzimidazole + nicotinate beta-D-ribonucleotide = alpha-ribazole 5'-phosphate + nicotinate + H(+) [RHEA:11196]
  Function: Catalyzes the synthesis of alpha-ribazole-5'-phosphate from nicotinate mononucleotide (NAMN) and 5,6-dimethylbenzimidazole (DMB).
  Evidence for the pathway: by sequence model
